Pathway figure: Generation mechanism of ROS during the SCIRI process
Paper: The role of oxidative stress in spinal cord ischemia reperfusion injury: mechanisms and therapeutic implications. Yu Xing, et al. Front Cell Neurosci. 2025 Jun 24;19(NA). PMC12236186, F1

Caption: Schematic diagram of the generation mechanism of ROS during the SCIRI process. ROS is mainly produced through three pathways: mitochondria, xanthine oxidase, and NADPH oxidase. Oxidative stress injury occurs when the release of ROS exceeds the clearance capacity. Elevated ROS levels can induce lipid peroxidation, protein and DNA damage, and cross-interference in inflammatory responses, leading to further deterioration of SCIRI
